LDLRAD1
Organism: Homo sapiens
Identifier: Q5T700
Protein name: Low-density lipoprotein receptor class A domain-containing protein 1

Regulation collected from pathway and interaction resources:
- Binding partners, no direction known: ADGRG7 [HuRI, IntAct; PMID 25416956, 31515488, 32296183]; BNIP3 [InnateDB, IntAct; PMID 25416956, 32296183]; BNIP3L [InnateDB, IntAct; PMID 25416956, 31515488]; GIMAP5 [HuRI, IntAct; PMID 25416956, 32296183]; MAL [HuRI, IntAct; PMID 25416956, 31515488, 32296183]; MALL [HuRI, IntAct; PMID 25416956, 31515488, 32296183]; MARCHF2 [HuRI, IntAct; PMID 25416956, 31515488, 32296183]; OLFM4 [HuRI, IntAct; PMID 25416956, 31515488, 32296183]; PLN [HuRI, IntAct; PMID 24722188, 32296183]; TMEM147 [HuRI, IntAct; PMID 25416956, 31515488, 32296183]; TMEM190 [HuRI, IntAct; PMID 25416956, 31515488, 32296183]; TMEM218 [HuRI, IntAct; PMID 25416956, 29892012, 31515488, 32296183]; VTI1B [HuRI, IntAct; PMID 25416956, 31515488, 32296183]

Intercellular roles and location: intracellular, transmembrane, transmembrane predicted